Reaction: H2O + Choloyl-CoA <-> Coenzyme A + 3alpha,7alpha,12alpha-Trihydroxy-5beta-cholanate (SABIO-RK)
Pathways: Bile secretion; Metabolic pathways; Primary bile acid biosynthesis
KEGG Reaction: R07296
MetaNetX Reaction: MNXR146271
Rhea Reaction: 14543
MetaCyc Reaction: 3.1.2.27-RXN

Clostridium scindens: bile-acid-CoA hydrolase (EC 2.8.3.25), baiF (P19413). Source: The bile acid-inducible baiF gene from Eubacterium sp. strain VPI 12708 encodes a bile acid-coenzyme A hydrolase (PMID 9869646).
  - Choloyl-CoA + H2O => 3alpha,7alpha,12alpha-Trihydroxy-5beta-cholanate + Coenzyme A; rate law Michaelis-Menten; recombinant; pH 7, 37 °C; concentration(Choloyl-CoA) 0.0001 M, Km(Choloyl-CoA) 0.000175 M, Vmax 0.006233 mol s^-1 g^-1
Homo sapiens: palmitoyl-CoA hydrolase (EC 3.1.2.2), BAAT (Q14032). Source: The human bile acid-CoA:amino acid N-acyltransferase functions in the conjugation of fatty acids to glycine (PMID 12810727).
  - H2O + Choloyl-CoA => Coenzyme A + 3alpha,7alpha,12alpha-Trihydroxy-5beta-cholanate; tissue liver